Organism: Homo sapiens

Regulation collected from pathway and interaction resources:
1. Signalling regulators without a cited paper, each activates [this gene product]: EIF5B, EIF6 [Wang]
2. AR (Androgen receptor) regulates transcription of [this gene product] [HTRIdb; PMID 20610535]
3. Transcription factors without a cited paper, each regulates transcription of [this gene product]: E2F4 [PAZAR, RegNetwork, TRED, DoRothEA confidence A]
4. Binding partners, no direction known: DDX56 [HINT, SPIKE; PMID 17353931, 33961781]; MAGEB2 [HINT, SPIKE; PMID 17353931, 33961781, 17145710]; PINX1 [HINT, SPIKE; PMID 17353931, 33961781]; RPL19 [HINT, Wang; PMID 23636399, 35271311]; RPL35 [HINT, Wang; PMID 23636399, 25901680, 25957688, 27665925, 29143818, 31080011, 31160784, 32034140, 32268098, 32601485, 32669547, 32680882, 32687489, 33009412, 33479117, 33961781, 35674491, 36259929, 36302773, 36909531, 37020024, 37410842, 37491604, 37992713, 38227611, 38267453, 38383785, 38383789]; RPL39 [HINT, Wang; PMID 23636399, 25901680, 25957688, 27665925, 29143818, 31080011, 31160784, 32268098, 32601485, 32669547, 32680882, 32687489, 33009412, 33479117, 35674491, 36259929, 36909531, 37020024, 37410842, 37491604, 37992713, 38227611, 38383785, 38383789]; RPL7A [HINT, Wang; PMID 23636399, 25901680, 25957688, 27665925, 29143818, 31080011, 31160784, 32268098, 32601485, 32669547, 32680882, 32687489, 33009412, 33479117, 33961781, 35674491, 36259929, 36302773, 36909531, 37020024, 37410842, 37491604, 37992713, 38227611, 38383785, 38383789]; RPL8 [HINT, Wang; PMID 23636399, 25901680, 25957688, 27665925, 29143818, 31080011, 31160784, 32268098, 32601485, 32669547, 32680882, 32687489, 33009412, 33961781, 35674491, 36259929, 36909531, 37410842, 37491604, 37992713, 38227611, 38383785, 38383789]; RPS16 [HINT, Wang; PMID 33961781, 35271311]

Intercellular roles and location: ecm, intracellular

Target: RPL23A
Identifier: P62750
Protein name: Large ribosomal subunit protein uL23